# Cry2-Per1 complex
Organism: Mus musculus
Complex Portal accession: CPX-3214
Assembly: Heterodimer

Gradually accumulates in the nucleus to negatively regulate CLOCK-BMAL (CPX-3225, CPX-3228) -dependent transactivation of genes in a delayed negative feedback mechanism which generates circadian rhythms. Phosphorylation of PER1 by CSNK1D/CSNK1E (Q9DC28/Q9JMK2) effects stability and nuclear localisation of the complex. Phosphorylation of CRY2 Ser-71 stimulates the direct binding of FBXL3 (Q8C4V4), targeting it for ubiquitin-mediated degradation.

Properties: May bind FAD and zinc (see CRY1-PER2 complex, CPX-3209).

Gene Ontology: Cry-Per complex (GO:1990512); circadian regulation of gene expression (GO:0032922); negative regulation of transcription, DNA-templated (GO:0045892); negative regulation of circadian rhythm (GO:0042754)

Components:
1. Per1 (Period circadian protein homolog 1, UniProt O35973), 1 copy
2. Cry2 (Cryptochrome-2, UniProt Q9R194), 1 copy

Evidence: biological system reconstruction evidence based on paralogy evidence used in manual assertion (ECO:0005546)
References: PMID 23887727